Reactions and enzymes of one metabolic pathway
1. 1,3-diaminopropane + H2O + O2 = 3-aminopropanal + NH3 + H2O2
   enzyme: putrescine oxidase (EC 1.4.3.10); primary-amine oxidase (EC 1.4.3.21) [Homo sapiens AOC2, AOC3, MAOA, MAOB; Mus musculus Aoc2, Aoc3, Maoa, Maob; Escherichia coli K-12 tynA; Arabidopsis thaliana At1g31672, AO1, CuAOalpha2, CuAOalpha3, CuAOgamma1, CuAOgamma2, CuAOzeta]; diamine oxidase (EC 1.4.3.22) [Homo sapiens AOC1; Mus musculus Aoc1]
   note: natural substrates
   ids: KEGG R03139; MetaCyc RXN-6381; SABIO-RK 12691; BRENDA BS259126
2. 3-aminopropionaldehyde + NADP+ + H2O = 3-aminopropanoate + NADPH
   enzyme: aminobutyraldehyde dehydrogenase (EC 1.2.1.19) [Homo sapiens ALDH1A1, ALDH9A1, ALDH2; Mus musculus Aldh1a1, Aldh9a1, Aldh2; Escherichia coli K-12 patD, puuC; Arabidopsis thaliana ALDH10A8, ALDH10A9]; betaine-aldehyde dehydrogenase (EC 1.2.1.8) [Homo sapiens ALDH7A1; Mus musculus Aldh7a1; Escherichia coli K-12 betA, betB; Arabidopsis thaliana ALDH10A8, ALDH10A9; Bacillus subtilis subsp. subtilis str. 168 gbsA]
   note: natural substrates
   ids: MetaCyc RXN-6382; BRENDA BS371812
3. 3-aminopropanal + NAD+ + H2O = 3-aminopropanoate + NADH + H+
   enzyme:  (EC 1.2.1); aminobutyraldehyde dehydrogenase (EC 1.2.1.19) [Homo sapiens ALDH1A1, ALDH9A1, ALDH2; Mus musculus Aldh1a1, Aldh9a1, Aldh2; Escherichia coli K-12 patD, puuC; Arabidopsis thaliana ALDH10A8, ALDH10A9]; succinate-semialdehyde dehydrogenase (NAD+) (EC 1.2.1.24) [Homo sapiens ALDH2, ALDH5A1; Mus musculus Aldh2, Aldh5a1; Escherichia coli K-12 puuC; Arabidopsis thaliana ALDH5F1]; aldehyde dehydrogenase (NAD+) (EC 1.2.1.3) [Homo sapiens ALDH1A1, ALDH1B1, ALDH3A2, ALDH3B2, ALDH7A1, ALDH9A1, ALDH2; Mus musculus Aldh1a1, Aldh1a7, Aldh1b1, Aldh3a2, Aldh3b2, Aldh3b3, Aldh7a1, Aldh9a1, Aldh2; Saccharomyces cerevisiae S288C ALD2, ALD3, HFD1; Arabidopsis thaliana ALDH22A1, ALDH2B4, ALDH2B7, ALDH2C4, ALDH3F1, ALDH3H1, ALDH3I1, ALDH7B4; Bacillus subtilis subsp. subtilis str. 168 ywdH, aldX, dhaS, aldY]; 4-trimethylammoniobutyraldehyde dehydrogenase (EC 1.2.1.47) [Homo sapiens ALDH9A1; Mus musculus Aldh9a1; Arabidopsis thaliana ALDH10A8, ALDH10A9]; aldehyde dehydrogenase [NAD(P)+] (EC 1.2.1.5) [Homo sapiens ALDH3A1, ALDH3B1; Mus musculus Aldh3a1, Aldh3b1; Saccharomyces cerevisiae S288C ALD4]; betaine-aldehyde dehydrogenase (EC 1.2.1.8) [Homo sapiens ALDH7A1; Mus musculus Aldh7a1; Escherichia coli K-12 betA, betB; Arabidopsis thaliana ALDH10A8, ALDH10A9; Bacillus subtilis subsp. subtilis str. 168 gbsA]; L-glutamate gamma-semialdehyde dehydrogenase (EC 1.2.1.88) [Homo sapiens ALDH4A1; Mus musculus Aldh4a1; Saccharomyces cerevisiae S288C PUT2; Escherichia coli K-12 putA; Arabidopsis thaliana ALDH12A1; Bacillus subtilis subsp. subtilis str. 168 putC, rocA]
   note: natural substrates
   ids: KEGG R00904; MetaCyc RXN-12332,RXN-6382_WOP; BRENDA BS189116
Gene names in square brackets are Swiss-Prot proteins with that EC number.

Pathway: beta-alanine biosynthesis I (MetaCyc pathway; reactions matched in BKMS-react)